# Mid1 (midline 1)

Organism: Mus musculus
Source: UbiBrowser, known E3 ligase substrates

E3 family: RING

Substrates (1):
- Prm2 (protamine 2): PMID 22199232
